Using puromycin as a readout for metabolic pathway reliance upon pharmacological disruptions
Assessment of protein synthesis rate enables metabolic profiling of resident-immune cells of the islets of Langerhans. Lauar de Brito Monteiro, et al. Front Immunol. 2025;16(NA). PMC12500629, F1

Using puromycin as a readout for metabolic pathway reliance upon pharmacological disruptions. (A) In this method adaptation, we implement principles of SCENITH (20) to study metabolic pathway usage for energy production in pancreatic islet endocrine and immune cell populations. This study provides an in-depth methodology optimized for mouse and human islets. We apply a puromycin-based approach and later disperse primary islets and use the cells in suspension for flow cytometry acquisition and determination of metabolic features in distinct cell types within the islet. ATP derived from glycolysis and ATP synthase are consumed during protein translation. Inhibition of glycolysis using 2-deoxyglucose (2-DG) can determine the role of glycolysis-derived ATP for protein synthesis (PS). Oligomycin (Oligo) inhibits mitochondrial complex V of the electron transport chain (ATP synthase) and prevents mitochondrial ATP production, thus providing a readout for reliance on mitochondrial respiration for PS. Puromycin is an analogue of aminocylated-tRNA and gets promptly incorporated into a nascent protein chain during translation, so a fluorescent anti-puromycin antibody is used to determine puromycin incorporation rates, or PS rates. (B) Suggested plating guide for n=1. We suggest splitting the collect islets into 75–150 islets per well for pre-treatments with DMSO vehicle control or pro-inflammatory cytokines, and also for pharmacological inhibitors of metabolic pathways (for determination of basal PS rates, and PS rates following 2-DG, Oligo, 2-DG+Oligo [DGO], and cycloheximide [CHX] – a PS inhibition control). Including a ‘No puromycin’ control as a negative control is recommended. This should be repeated for as many replicates as your experiment requires. It is not always viable to split islets from a single mouse into all these conditions, so either pooling biological replicates or limiting the number of conditions, e.g. Basal, 2-DG, and Oligo, can provide insights into energy usage by islet endocrine and resident immune cells

Possible Mus musculus genes, matched automatically to the figure's text: Minute, Ifng, Il1
